Pectin degradation in Caulobacter vibrioides (strain ATCC 19089 / CIP 103742 / CB 15) (Caulobacter crescentus)

Class: Glycan metabolism

Sub-pathway: 2-dehydro-3-deoxy-D-gluconate from pectin
Step 4 of 5: 4-deoxy-L-threo-5-hexosulose-uronate ketol-isomerase, gene kduI (CC_1491), UniProt Q9A873, EC 5.3.1.17
  5-dehydro-4-deoxy-D-glucuronate = 3-deoxy-D-glycero-2,5-hexodiulosonate [RHEA:23896]
  Cofactors: Zn(2+)
  Evidence for the pathway: by sequence model
